Candidate Homo sapiens genes, from OCR of the figure and alias matching: JAK2, RS1, IRS2, IRS1, FES, GAB2, GRB2, WNK3, SOCS3, GRB10, CUL7, GAB1, PDK1, RICTOR, AHR

Caption: Historic (A) versus updated model (B) of IRS signaling. Our understanding of the IL-4-activated IRS signaling pathway has increased substantially between (A) 2000 and (B) 2018. The involvement of the TOR complexes, SOCS proteins, small adaptor proteins (GRBs and GABs), and other regulatory proteins in negative and positive regulation of IRS2 signaling has been uncovered. The differences in signaling triggered by IL-4 and IL-13 were determined, with IL-4 being a more potent activator of tyrosine phosphorylation of IRS2 than IL-13. Recently, IRS2 has been described as a negative regulator of IRS1, yet many interactions and roles of this pathway remain to be fully understood.
Paper: IL-4 and IL-13 Receptor Signaling From 4PS to Insulin Receptor Substrate 2: There and Back Again, a Historical View. Achsah D. Keegan, et al. Front Immunol. 2018;9:1037. PMC5962649, Figure 4
Pathway figure: Historic and updated model of IRS signaling
